Type: complex
Organism: Homo sapiens

Curated causal relations that act on it:
1. HLA2 alpha chain (protein family: HLA-DRA, HLA-DQA2, HLA-DQA1, HLA-DOA, HLA-DPA1, HLA-DMA) is a component of [this complex].
  Evidence (PMID 1311249; Homo sapiens): The biosynthesis of MHC Class II molecules starts with the assembly of the alpha and beta subunits.
2. HLA2 beta chain (protein family: HLA-DRB1, P01912, HLA-DQB1, HLA-DPB1, HLA-DQB2, HLA-DRB4, HLA-DOB, HLA-DMB, HLA-DRB3, HLA-DRB5) is a component of [this complex].
  Evidence (PMID 1311249; Homo sapiens): The biosynthesis of MHC Class II molecules starts with the assembly of the alpha and beta subunits.

Regulated entity: Class II MHC
Identifier: SIGNOR-C428
Members: HLA2 beta chain, HLA2 alpha chain